A compound

Properties:
- Formula: C25H34O10
- Exact mass: 494.2152
- Mol weight: 494.53

Classification:
- Phytochemical compounds > Terpenoids > Triterpenoids (C30) > Dammarenes

Name of this compound: Glaucarubinone
KEGG compound C08763

Cross-references:
- CAS: 1259-86-5
- PubChem: 10956
- ChEBI: 5371
- KNApSAcK: C00003711
- NIKKAJI: J34.245I
